# mitochondrial import receptor subunit TOM20, plant
KEGG ortholog K28407
Symbol: TOM20

[Genes in model organisms]
Arabidopsis thaliana (thale cress): TOM20-2, TOM20-1, TOM20-3, TOM20-4
Oryza sativa japonica (Japanese rice): OsJ_04580
